Reaction: NADP(+) + Long-chain aldehyde + ACP = Acyl-[acyl-carrier protein] + NADPH
Not balanced or not checked.
Compounds:
- NADP(+) (MNXM5; chebi:58349), C21H25N7O17P3, charge -3, SMILES NC(=O)C1=CC=C[N+]([C@@H]2O[C@H](COP(=O)([O-])OP(=O)([O-])OC[C@H]3O[C@@H](N4C=NC5=C4N=CN=C5N)[C@H](OP(=O)([O-])[O-])[C@@H]3O)[C@@H](O)[C@H]2O)=C1
- Long-chain aldehyde (MNXM726975; seedM:cpd11709), C3H5O*, charge 0, SMILES [*]CCC=O
- ACP (MNXM740696; seedM:cpd11493)
- Acyl-[acyl-carrier protein] (MNXM729096; seedM:cpd11628)
- NADPH (MNXM738702; chebi:57783), C21H26N7O17P3, charge -4, SMILES NC(=O)C1=CN([C@@H]2O[C@H](COP(=O)([O-])OP(=O)([O-])OC[C@H]3O[C@@H](N4C=NC5=C4N=CN=C5N)[C@H](OP(=O)([O-])[O-])[C@@H]3O)[C@@H](O)[C@H]2O)C=CC1

The same reaction in each source database:
- ModelSEED: NADP + ACP + Long-chain aldehyde = NADPH + H+ + Acyl-[acyl-carrier protein]

Names: long-chain-aldehyde:NADP+ oxidoreductase (acyl-[acyl-carrier protein]-forming); R09485; long-chain acyl-[acyl-carrier-protein] reductase
EC numbers: 1.2.1.80 (long-chain acyl-[acyl-carrier-protein] reductase)
Source identifiers: ModelSEED rxn16327
MetaNetX MNXR173724
